Organism: Homo sapiens

Complexes listed under this subunit:
1. [this subunit], ITGB7 [Cellinker]
2. [this subunit] x2 [PDB; PDB:1vca, PDB:1vsc]
3. alpha9-beta1 integrin-vascular cell adhesion molecule-1 complex: [this subunit], ADAM8 [Compleat; PMID 15220135]

Subunit: VCAM1